# [glycine cleavage system H]-N6-octanoyl-L-lysine:[Fe-S] cluster scaffold protein carrying a [4Fe-4S]2+ cluster sulfurtransferase
KEGG reaction R12424

Equation:
[Glycine cleavage system H]-N6-octanoyl-L-lysine + [Fe-S] cluster scaffold protein carrying a [4Fe-4S]2+ cluster + 2 S-Adenosyl-L-methionine + 2 Reduced [2Fe-2S] ferredoxin + 8 H+ <=> Dihydrolipoylprotein + [Fe-S] cluster scaffold protein + 2 Hydrogen sulfide + 4 Fe2+ + 2 L-Methionine + 2 5'-Deoxyadenosine + 2 Oxidized [2Fe-2S] ferredoxin

Compounds:
  S-Adenosyl-L-methionine (C00019, C15H22N6O5S)
  L-Methionine (C00073, C5H11NO2S)
  H+ (C00080, H)
  Hydrogen sulfide (C00283, H2S)
  Dihydrolipoylprotein (C02972, C8H16NOS2R)
  5'-Deoxyadenosine (C05198, C10H13N5O3)
  Fe2+ (C14818, Fe)
  Reduced [2Fe-2S] ferredoxin (C22150)
  Oxidized [2Fe-2S] ferredoxin (C22151)
  [Fe-S] cluster scaffold protein carrying a [4Fe-4S]2+ cluster (C22154)
  [Fe-S] cluster scaffold protein (C22155)
  [Glycine cleavage system H]-N6-octanoyl-L-lysine (C22159, C8H16NOR)

Pathways:
  Lipoic acid metabolism (map00785)
  Metabolic pathways (map01100)
  Biosynthesis of cofactors (map01240)

Modules:
  Lipoic acid biosynthesis, plants and bacteria, octanoyl-ACP => dihydrolipoyl-E2/H (M00881)
  Lipoic acid biosynthesis, eukaryotes, octanoyl-ACP => dihydrolipoyl-H (M00882)
  Lipoic acid biosynthesis, animals and bacteria, octanoyl-ACP => dihydrolipoyl-H => dihydrolipoyl-E2 (M00883)

Enzymes:
  lipoyl synthase (EC 2.8.1.8)

Orthologs:
  lipoyl synthase (lipA, LIAS, K03644): human LIAS; budding yeast LIP5; Arabidopsis LIP1, AT5G08415; E. coli lipA
